Left side:
- 1-O-alkyl-2-acyl-sn-glycerol [1-alkyl-2-acyl-sn-glycerol]: CHEBI:52595; formula C4H6O4R2, charge 0; SMILES *C(=O)O[C@@H](CO)CO[1*]
- an acyl-CoA [acyl-CoA(4−)]: CHEBI:58342; formula C22H31N7O17P3SR, charge -4; SMILES [1*]C(=O)SCCNC(=O)CCNC(=O)[C@H](O)C(C)(C)COP(=O)([O-])OP(=O)([O-])OC[C@H]1O[C@@H](n2cnc3c(N)ncnc32)[C@H](O)[C@@H]1OP(=O)([O-])[O-]
Right side:
- 1-O-alkyl-2,3-diacyl-sn-glycerol [1-alkyl-2,3-diacyl-sn-glycerol]: CHEBI:76585; formula C5H5O5R3, charge 0; SMILES *OC[C@H](COC(*)=O)OC(*)=O
- CoA [coenzyme A(4−)]: CHEBI:57287; formula C21H32N7O16P3S, charge -4; SMILES CC(C)(COP(=O)([O-])OP(=O)([O-])OC[C@H]1O[C@@H](n2cnc3c(N)ncnc32)[C@H](O)[C@@H]1OP(=O)([O-])[O-])[C@@H](O)C(=O)NCCC(=O)NCCS
Reaction SMILES (left to right): *C(=O)O[C@@H](CO)CO[1*].[1*]C(=O)SCCNC(=O)CCNC(=O)[C@H](O)C(C)(C)COP(=O)([O-])OP(=O)([O-])OC[C@H]1O[C@@H](N2C=NC3=C2N=CN=C3N)[C@H](O)[C@@H]1OP(=O)([O-])[O-]>>*OC[C@H](COC(*)=O)OC(*)=O.CC(C)(COP(=O)([O-])OP(=O)([O-])OC[C@H]1O[C@@H](N2C=NC3=C2N=CN=C3N)[C@H](O)[C@@H]1OP(=O)([O-])[O-])[C@@H](O)C(=O)NCCC(=O)NCCS
Status: approved, chemically balanced.

Literature: PMID:1138897

These participants make up RHEA:40391: 1-O-alkyl-2-acyl-sn-glycerol + an acyl-CoA = 1-O-alkyl-2,3-diacyl-sn-glycerol + CoA
